Arabinofuranosyl type antineoplastic
KEGG drug group DG01439

## Class
* Antineoplastic
* DG02018  Antimetabolite
* DG01958  Nucleic acid derivative, antineoplastic

## Members
* Fludarabine
* D07966  Fludarabine (INN)
* D01907  Fludarabine phosphate (JAN/USP)  <JP/US>
* D03546  Clofarabine (JAN/USAN/INN)  <JP/US>
* D05134  Nelarabine (JAN/USAN/INN); Nelzarabine (USAN)  <JP/US>
* Cytarabine
* D00168  Cytarabine (JP18/USP/INN)  <JP/US>
* D03046  Cytarabine ocfosfate hydrate (JAN)  <JP>
* D03637  Cytarabine hydrochloride (USAN)
* Gemcitabine
* D02368  Gemcitabine (USAN/INN)
* D01155  Gemcitabine hydrochloride (JAN/USP)  <JP/US>
* D10222  Gemcitabine elaidate (USAN/INN)
* D03665  Decitabine (USAN/INN)  <US>
* D01633  Enocitabine (JAN/INN)  <JP>
* Fostroxacitabine
* D12451  Fostroxacitabine bralpamide (USAN/INN)
* D12452  Fostroxacitabine bralpamide hydrochloride (USAN)
* D01651  Ancitabine hydrochloride (JAN)
* D04134  Fazarabine (USAN/INN)
* D04233  Flurocitabine (USAN/INN)
* D06100  Tezacitabine (USAN)
* D06221  Triciribine phosphate (USAN)
* D06255  Troxacitabine (USAN/INN)
* D09712  Elacytarabine (USAN/INN)
* D09722  Sapacitabine (USAN/INN)
* D12387  Fosgemcitabine palabenamide (USAN/INN)
